# dnaA to dnaN operon

Organism: Bacillus subtilis 168
Source: SubtiWiki

Genes in order:
1. dnaA (BSU_00010): replication initiation protein
2. dnaN (BSU_00020): DNA polymerase  III (beta subunit), beta clamp

Sigma factor: sigA
Repressed by: spo0A
